L-citrulline biosynthesis

Organisms with evidence: Bos taurus, Homo sapiens, Mus musculus, Rattus norvegicus
Source: MetaCyc

Steps:
1. L-glutamine + H2O => L-glutamate + ammonia + H+ (EC 3.5.1.38, 3.5.1.2; GLUTAMIN-RXN)
   enzyme: glutaminase [Escherichia coli], encoded by glsA (b0485); inhibited by Mn2+, phosphate, Mg2+, ampicillin (competitive)
   enzyme: glutaminase [Escherichia coli], encoded by glsB (b1524); inhibited by Mn2+, Mg2+, phosphate
   enzyme: glutaminase [Escherichia coli], encoded by asnB (b0674); located in cytosol
   enzyme: glutaminase B, gene not recorded (protein glutaminase B monomer); activated by Ca2+, boric acid, Mg2+, Mn2+, L-glutamate (allosteric), diphosphate, triphosphate, AMP; inhibited by adenosine tetraphosphate, NADPH, L-glutamate (competitive), ADP, ATP, NADP+, boric acid, NADH, NAD+
   enzyme: glutaminase [Rattus norvegicus], encoded by Gls2 (P28492); activated by ammonium
   enzyme: glutaminase, gene not recorded (protein glutaminase A monomer); inhibited by p-hydroxymercuribenzoate, Ag+, N5-methyl-L-glutamine (competitive), Cu2+, Pb2+, Hg2+, L-glutamate (competitive), 6-diazo-5-oxo-L-norleucine (irreversible), γ-glutamyl-ethylamide (competitive)
   enzyme: glutaminase [Homo sapiens], encoded by GLS; located in mitochondrion
   enzyme: glutaminase [Escherichia coli B str. REL606], encoded by ybaS, yneH
   enzyme: glutaminase [Saccharomyces cerevisiae], encoded by SNZ1 (YMR096W), SNO1 (YMR095C)
2. L-glutamate + ATP => γ-L-glutamyl 5-phosphate + ADP (EC 2.7.2.11; GLUTKIN-RXN)
   enzyme: glutamate 5-kinase [Escherichia coli], encoded by proB (b0242); cofactors: Mg2+; inhibited by ADP (competitive), L-proline (allosteric); located in cytosol
   enzyme: γ-glutamyl kinase [Homo sapiens], encoded by ALDH18A1 (P54886); located in mitochondrion
   enzyme: glutamate 5-kinase, gene not recorded (protein δ1-pyrroline-5-carboxylate synthetase); inhibited by ADP (competitive), L-proline (competitive)
   enzyme: glutamate 5-kinase [Arabidopsis thaliana], encoded by P5CS1 (At2g39800)
   enzyme: glutamate 5-kinase [Vigna aconitifolia], encoded by P5CS
3. γ-L-glutamyl 5-phosphate + NADPH + H+ => L-glutamate-5-semialdehyde + phosphate + NADP+ (EC 1.2.1.41; GLUTSEMIALDEHYDROG-RXN)
   enzyme: glutamate-5-semialdehyde dehydrogenase [Arabidopsis thaliana], encoded by P5CS1 (At2g39800)
   enzyme: γ-glutamyl phosphate reductase [Homo sapiens], encoded by ALDH18A1 (P54886); located in mitochondrion
   enzyme: glutamate-5-semialdehyde dehydrogenase, gene not recorded (protein δ1-pyrroline-5-carboxylate synthetase); inhibited by L-proline (competitive), ADP (competitive)
   enzyme: glutamate-5-semialdehyde dehydrogenase [Escherichia coli], encoded by proA (b0243); inhibited by Cu2+, p-chloromercuribenzoate, Ni2+, 3-(phosphonoacetylamido)-L-alanine (competitive); located in cytosol
   enzyme: glutamate-5-semialdehyde dehydrogenase [Vigna aconitifolia], encoded by P5CS
4. an electron-transfer quinone [out] + L-proline => an electron-transfer quinol [out] + H+ + (S)-1-pyrroline-5-carboxylate (EC 1.5.5.2; RXN-14903)
   enzyme: proline dehydrogenase [Arabidopsis thaliana], encoded by POX2 (At5g38710), POX1 (At3g30775); cofactors: FAD; located in mitochondrion
   enzyme: proline dehydrogenase [Homo sapiens], encoded by PRODH (O43272); cofactors: FAD; located in mitochondrial inner membrane
   enzyme: proline dehydrogenase [Saccharomyces cerevisiae], encoded by put1 (YLR142W)
5. H+ + H2O + (S)-1-pyrroline-5-carboxylate <=> L-glutamate-5-semialdehyde (SPONTPRO-RXN; spontaneous)
6. L-glutamate + L-glutamate-5-semialdehyde <=> L-ornithine + 2-oxoglutarate (EC 2.6.1.13; ORNITHINE-GLU-AMINOTRANSFERASE-RXN)
   enzyme: ornithine aminotransferase [Homo sapiens], encoded by OAT (P04181); cofactors: pyridoxal 5'-phosphate; located in mitochondrial lumen
   enzyme: ornithine aminotransferase [Pseudomonas aeruginosa], encoded by aruC (PA0895); inhibited by N2-acetyl-L-Lysine (competitive), cadaverine, N-acetyl-L-ornithine (competitive), putrescine, L-2,4-diaminobutanoate
   enzyme: ornithine δ-aminotransferase [Pinus sylvestris], encoded by δOAT (Q1RPP3)
   enzyme: ornithine-δ-aminotransferase [Arabidopsis thaliana], encoded by δ-OAT (At5g46180); located in mitochondrion
   enzyme: ornithine aminotransferase [Saccharomyces cerevisiae], encoded by CAR2 (YLR438W); located in cytosol
   enzyme: Ornithine--oxo-glutarate aminotransferase [Bacillus subtilis], encoded by rocD
   enzyme: Ornithine--oxo-glutarate aminotransferase [Vigna aconitifolia], encoded by OAT
   follows step 3
7. H2O + L-arginine <=> urea + L-ornithine (EC 3.5.3.1; ARGINASE-RXN)
   enzyme: arginase [Solanum lycopersicum], encoded by ARG2 (Q5UNS1), ARG1 (Q5UNS2)
   enzyme: arginase, gene not recorded; cofactors: Mn2+; inhibited by L-ornithine (competitive)
   enzyme: arginase [Saccharomyces cerevisiae], encoded by CAR1 (YPL111W); cofactors: Zn2+, Mn2+
   enzyme: arginase [Homo sapiens], encoded by ARG2 (P78540); cofactors: Mn2+; inhibited by L-citrulline (noncompetitive), L-norvaline (noncompetitive), L-valine (noncompetitive), L-isoleucine (noncompetitive), L-proline (noncompetitive), L-leucine (competitive), boric acid (noncompetitive); located in mitochondrion
   enzyme: arginase [Agrobacterium tumefaciens], encoded by arcA (Atu6018); activated by Mn2+ (allosteric), L-arginine; inhibited by L-ornithine (competitive), agmatine, putrescine
   enzyme: arginase [Homo sapiens], encoded by ARG1 (P05089); activated by L-ornithine (allosteric), Mn2+ (allosteric); inhibited by L-lysine (competitive), D-octopine (noncompetitive), L-canavanine (noncompetitive), L-arginino-succinate (noncompetitive), L-homoarginine (competitive); located in cytoplasm
   enzyme: arginase [Arabidopsis thaliana], encoded by arginase (At4g08900)
   enzyme: arginase [Bacillus subtilis], encoded by rocF
8. L-ornithine + carbamoyl phosphate <=> H+ + L-citrulline + phosphate (EC 2.1.3.3; ORNCARBAMTRANSFER-RXN)
   enzyme: ornithine carbamoyltransferase [Arabidopsis thaliana], encoded by OTC (At1g75330)
   enzyme: ornithine carbamoyltransferase [Homo sapiens], encoded by OTC (P00480); activated by 2-mercaptoethanol; inhibited by Zn2+, L-norvaline (competitive), L-dithiothreitol; located in cytoplasm, mitochondrial lumen, mitochondrion
   enzyme: L-ornithine carbamoyltransferase [Sulfolobus acidocaldarius], encoded by argF (Saci_1408)
   enzyme: ornithine carbamoyltransferase, catabolic [Halobacterium salinarum], encoded by arcB (VNG_6315G); activated by L-arginine; inhibited by GTP, phosphate, AMP, ADP, ATP, CTP, UTP; located in cytosol
   enzyme: ornithine carbamoyltransferase, gene not recorded
   enzyme: ornithine carbamoyltransferase [Escherichia coli], encoded by argI (b4254); inhibited by L-norvaline, a sulfhydryl reagent, Zn2+ (competitive), phosphate, N-δ-(phosphonoacetyl)-L-ornithine; located in cytosol
   enzyme: ornithine carbamoyltransferase, catabolic [Mycoplasma pneumoniae], encoded by arcB (MPN_306); located in cytosol
   enzyme: ornithine carbamoyltransferase [Escherichia coli], encoded by argF (b0273); inhibited by N-δ-(phosphonoacetyl)-L-ornithine, a sulfhydryl reagent, Zn2+ (competitive); located in cytosol
   enzyme: ornithine carbamoyltransferase [Saccharomyces cerevisiae], encoded by ARG3 (YJL088W)
   enzyme: ornithine carbamoyltransferase, catabolic [Bacillus subtilis], encoded by argF; located in cytosol
   follows step 6

Genes (35): glsA, glsB, asnB, Gls2, GLS, ybaS, yneH, SNZ1, SNO1, proB, ALDH18A1, P5CS1, P5CS, proA, POX2, PRODH, POX1, put1, OAT, aruC, δOAT, δ-OAT, CAR2, rocD, ARG2, CAR1, arcA, ARG1, arginase, rocF, OTC, argF, arcB, argI, ARG3

Identifier: CITRULBIO-PWY
Pathway class: L-citrulline Biosynthesis
Part of: superpathway of L-citrulline metabolism
Linked pathways: L-proline -> L-proline biosynthesis I (from L-glutamate); L-glutamine -> L-glutamine biosynthesis I
Expected taxonomic range: Mammalia
References: PMID 16082501, 10329997, 4083357, 7325229

Summary:
General Background

L-citrulline is a non-standard amino acid that is not normally incorporated into proteins during protein synthesis. The name citrulline was coined in 1930 from Citrullus, the Latin name of the watermelon, from which it was first isolated. Free citrulline is formed mainly by catabolism of amino acids in the small intestine, as an intermediate in the conversion of ammonia to urea in the urea cycle, and as a by-product during the production of nitric oxide (see L-citrulline-nitric oxide cycle). In addition, citrulline is also formed by modification of arginine residues in proteins (see protein citrullination).

About This Pathway

Most of the citrulline circulating in the blood of mammals comes from glutamine conversion in enterocytes, the intetsinal absorptive cells found in the mucosa of the small intestine. Several other amino acids can also act as citrulline precursors, including glutamate, proline, and arginine. In rats, 28% of these metabolized amino acids are converted into citrulline. Two glutamate molecules are required for the synthesis of each citrulline molecule, only one of which can be substituted by another amino acid.

The citrulline that is formed in the intestinal mucosa enters the blood stream, and reaches the kidneys, where it is converted into arginine (see superpathway of L-citrulline metabolism). In adults, this citrulline to arginine conversion provides the body's full arginine requirements [PMID 16082501]. About 83% of the citrulline released from the intestine is metabolized by the kidneys [PMID 7325229], and the rest is used for nitric acid production within other tissues.

In newborn mammals, which have a much larger need for arginine, proline is the main source of citrulline synthesis in the gut [PMID 10329997]. In addition, in new borns conversion of citrulline to arginine is not limited to the kidneys, and occurs in the intestinal mucosa as well.

Inhibition of intestinal citrulline synthesis causes severe growth retardation [PMID 4083357].
